fructose-bisphosphatase
Rhea reaction RHEA:11064 (part 1 of 2)

Enzyme classification: EC 3.1.3.11, fructose-bisphosphatase
Equation: beta-D-fructose 1,6-bisphosphate + H2O = beta-D-fructose 6-phosphate + phosphate
Left side:
- beta-D-fructose 1,6-bisphosphate [β-D-fructofuranose 1,6-bisphosphate(4−)]: CHEBI:32966; formula C6H10O12P2, charge -4; SMILES O=P([O-])([O-])OC[C@H]1O[C@](O)(COP(=O)([O-])[O-])[C@@H](O)[C@@H]1O
- H2O [water]: CHEBI:15377; formula H2O, charge 0; SMILES O
Right side:
- beta-D-fructose 6-phosphate [β-D-fructofuranose 6-phosphate(2−)]: CHEBI:57634; formula C6H11O9P, charge -2; SMILES O=P([O-])([O-])OC[C@H]1O[C@](O)(CO)[C@@H](O)[C@@H]1O
- phosphate [hydrogenphosphate]: CHEBI:43474; formula HO4P, charge -2; SMILES O=P([O-])([O-])O
Reaction SMILES (left to right): O=P([O-])([O-])OC[C@H]1O[C@](O)(COP(=O)([O-])[O-])[C@@H](O)[C@@H]1O.[H]O[H]>>O=P([O-])([O-])OC[C@H]1O[C@](O)(CO)[C@@H](O)[C@@H]1O.O=P([O-])([O-])O
Status: approved, chemically balanced.
Gene Ontology function: GO:0042132 fructose 1,6-bisphosphate 1-phosphatase activity
Cross-references: EcoCyc F16BDEPHOS-RXN; MetaCyc F16BDEPHOS-RXN; Reactome R-HSA-70479.6; KEGG R00762

Enzymes curated in Swiss-Prot (541 proteins, 472 organisms):
- Arabidopsis thaliana (Mouse-ear cress): CFBP1, Fructose-1,6-bisphosphatase 1, chloroplastic (P25851; curator inference); CYFBP, Fructose-1,6-bisphosphatase, cytosolic (Q9MA79; experimental; PMID:21253566)
- Archaeoglobus fulgidus (strain ATCC 49558 / DSM 4304 / JCM 9628 / NBRC 100126 / VC-16): suhB, Fructose-1,6-bisphosphatase/inositol-1-monophosphatase (O30298; experimental; PMID:11062561, PMID:11940584)
- Bacillus subtilis (strain 168): glpX, Fructose-1,6-bisphosphatase class 2 (Q03224; experimental; PMID:19270101); fbp, Fructose-1,6-bisphosphatase class 3 (Q45597; experimental; PMID:221467)
- Cenarchaeum symbiosum (strain A): fbp, Fructose-1,6-bisphosphate aldolase/phosphatase (A0RV30; experimental; PMID:20348906)
- Corynebacterium glutamicum (strain ATCC 13032 / DSM 20300 / JCM 1318 / BCRC 11384 / CCUG 27702 / LMG 3730 / NBRC 12168 / NCIMB 10025 / NRRL B-2784 / 534): glpX, Fructose-1,6-bisphosphatase class 2 (Q6M6E7; experimental; PMID:12904832)
- Escherichia coli (strain K12): fbp, Fructose-1,6-bisphosphatase class 1 (P0A993; experimental; PMID:16670087, PMID:6327623); glpX, Fructose-1,6-bisphosphatase 1 class 2 (P0A9C9; experimental; PMID:10986273, PMID:19073594); yggF, Fructose-1,6-bisphosphatase 2 class 2 (P21437; experimental; PMID:19073594)
- Homo sapiens (Human): FBP2, Fructose-1,6-bisphosphatase isozyme 2 (O00757; experimental; PMID:17350621, PMID:18214967); FBP1, Fructose-1,6-bisphosphatase 1 (P09467; experimental; PMID:17350621, PMID:8387495)
- Ignicoccus hospitalis (strain KIN4/I / DSM 18386 / JCM 14125): fbp, Fructose-1,6-bisphosphate aldolase/phosphatase (A8A9E4; experimental; PMID:20348906)
- Metallosphaera sedula (strain ATCC 51363 / DSM 5348 / JCM 9185 / NBRC 15509 / TH2): fbp, Fructose-1,6-bisphosphate aldolase/phosphatase (A4YIZ5; experimental; PMID:20348906)
- Methanocaldococcus jannaschii (strain ATCC 43067 / DSM 2661 / JAL-1 / JCM 10045 / NBRC 100440) (Methanococcus jannaschii): suhB, Fructose-1,6-bisphosphatase/inositol-1-monophosphatase (Q57573; experimental; PMID:11062561); fbp, Fructose-1,6-bisphosphate aldolase/phosphatase (Q57747; by sequence model); MJ0917, Bifunctional NADP phosphatase/NAD kinase (Q58327; physiological direction left-to-right; experimental; PMID:16192277)
- Methanothermobacter marburgensis (strain ATCC BAA-927 / DSM 2133 / JCM 14651 / NBRC 100331 / OCM 82 / Marburg) (Methanobacterium thermoautotrophicum): fbp, Fructose-1,6-bisphosphate aldolase/phosphatase (D9PUH5; experimental; PMID:20348906)
- Moorella thermoacetica (strain ATCC 39073 / JCM 9320): fbp, Fructose-1,6-bisphosphate aldolase/phosphatase (Q2RG86; experimental; PMID:20348906)
- Mycobacterium tuberculosis (strain ATCC 25618 / H37Rv): cysQ, 3'-phosphoadenosine 5'-phosphate phosphatase (P9WKJ1; experimental; PMID:16325768, PMID:18454554); glpX, Fructose-1,6-bisphosphatase class 2 (P9WN21; experimental; PMID:15470127, PMID:21451980); gpm2, Acid phosphatase (Q6MWZ7; experimental; PMID:26258286)
- Oryctolagus cuniculus (Rabbit): FBP1, Fructose-1,6-bisphosphatase 1 (P00637; experimental; PMID:202200); FBP2, Fructose-1,6-bisphosphatase isozyme 2 (Q9N0J6; experimental; PMID:12860378, PMID:15757649, PMID:17350621, PMID:18214967)
- Oryza sativa subsp. indica (Rice): OsI_04558, Fructose-1,6-bisphosphatase, cytosolic (A2WXB2); OsI_10887, Fructose-1,6-bisphosphatase, chloroplastic (A2XEX2; experimental)
- Oryza sativa subsp. japonica (Rice): Os03g0267300, Fructose-1,6-bisphosphatase, chloroplastic (O64422; by similarity); CFBP1, Fructose-1,6-bisphosphatase, cytosolic (Q0JHF8; experimental)
- Pyrobaculum neutrophilum (strain DSM 2338 / JCM 9278 / NBRC 100436 / V24Sta) (Thermoproteus neutrophilus): fbp, Fructose-1,6-bisphosphate aldolase/phosphatase (B1YAL1; experimental; PMID:20348906, PMID:21983965)
- Pyrococcus furiosus (strain ATCC 43587 / DSM 3638 / JCM 8422 / Vc1): fbpA, Fructose-1,6-bisphosphatase (Q8TZH9; experimental; PMID:12029059)
- Rattus norvegicus (Rat): Fbp1, Fructose-1,6-bisphosphatase 1 (P19112; experimental; PMID:1313010); Fbp2, Fructose-1,6-bisphosphatase isozyme 2 (Q9Z1N1)
- Sulfurisphaera tokodaii (strain DSM 16993 / JCM 10545 / NBRC 100140 / 7) (Sulfolobus tokodaii): fbp, Fructose-1,6-bisphosphate aldolase/phosphatase (F9VMT6; experimental; PMID:15274916, PMID:20348906, PMID:21983966)
- Sus scrofa (Pig): FBP1, Fructose-1,6-bisphosphatase 1 (P00636; experimental; PMID:15767255, PMID:1313579)
- Thermococcus kodakarensis (strain ATCC BAA-918 / JCM 12380 / KOD1) (Pyrococcus kodakaraensis (strain KOD1)): suhB, Fructose-1,6-bisphosphatase/inositol-1-monophosphatase (Q5JH93; experimental; PMID:15317785); fbp, Fructose-1,6-bisphosphate aldolase/phosphatase (Q8NKR9; experimental; PMID:12065581, PMID:20348906)
- Thermococcus onnurineus (strain NA1): fbp, Fructose-1,6-bisphosphate aldolase/phosphatase (B6YTP6; experimental; PMID:21221938)
- Thermotoga maritima (strain ATCC 43589 / DSM 3109 / JCM 10099 / NBRC 100826 / MSB8): suhB, Fructose-1,6-bisphosphatase/inositol-1-monophosphatase (O33832; experimental; PMID:11062561)
- Thermus thermophilus (strain ATCC BAA-163 / DSM 7039 / HB27): fbp, Fructose-1,6-bisphosphate aldolase/phosphatase (Q72K02; experimental; PMID:20348906)
- Acaryochloris marina (strain MBIC 11017): AM1_5758, D-fructose 1,6-bisphosphatase class 2/sedoheptulose 1,7-bisphosphatase 2 (B0BZF8); AM1_2283, D-fructose 1,6-bisphosphatase class 2/sedoheptulose 1,7-bisphosphatase 1 (B0C1Z3); fbp2, Fructose-1,6-bisphosphatase class 1 2 (B0C7G7; by sequence model); fbp1, Fructose-1,6-bisphosphatase class 1 1 (B0CAD9; by sequence model)
- Acidiphilium cryptum (strain JF-5): fbp, Fructose-1,6-bisphosphatase class 1 (A5FWQ8; by sequence model)
- Acidithiobacillus ferrooxidans (strain ATCC 53993 / BNL-5-31) (Leptospirillum ferrooxidans (ATCC 53993)): fbp, Fructose-1,6-bisphosphatase class 1 (B5ELA6; by sequence model)
- Acidovorax sp. (strain JS42): fbp, Fructose-1,6-bisphosphatase class 1 (A1W9H6; by sequence model)
- Acinetobacter baumannii (strain ACICU): fbp, Fructose-1,6-bisphosphatase class 1 (B2HWU2; by sequence model)
- Acinetobacter baumannii (strain ATCC 17978 / DSM 105126 / CIP 53.77 / LMG 1025 / NCDC KC755 / 5377): fbp, Fructose-1,6-bisphosphatase class 1 (A3M7W9; by sequence model)
- Acinetobacter baumannii (strain AYE): fbp, Fructose-1,6-bisphosphatase class 1 (B0VDK0; by sequence model)
- Acinetobacter baumannii (strain SDF): fbp, Fructose-1,6-bisphosphatase class 1 (B0VT80; by sequence model)
- Acinetobacter baylyi (strain ATCC 33305 / BD413 / ADP1): fbp, Fructose-1,6-bisphosphatase class 1 (Q6F982; by sequence model)
- Actinobacillus pleuropneumoniae serotype 3 (strain JL03): fbp, Fructose-1,6-bisphosphatase class 1 (B0BQZ1; by sequence model)
- Actinobacillus pleuropneumoniae serotype 5b (strain L20): fbp, Fructose-1,6-bisphosphatase class 1 (A3N298; by sequence model)
- Actinobacillus pleuropneumoniae serotype 7 (strain AP76): fbp, Fructose-1,6-bisphosphatase class 1 (B3H282; by sequence model)
- Actinobacillus succinogenes (strain ATCC 55618 / DSM 22257 / CCUG 43843 / 130Z): fbp, Fructose-1,6-bisphosphatase class 1 (A6VN92; by sequence model)
- Aeromonas hydrophila subsp. hydrophila (strain ATCC 7966 / DSM 30187 / BCRC 13018 / CCUG 14551 / JCM 1027 / KCTC 2358 / NCIMB 9240 / NCTC 8049): fbp, Fructose-1,6-bisphosphatase class 1 (A0KJT2; by sequence model)
- Aeromonas salmonicida (strain A449): fbp, Fructose-1,6-bisphosphatase class 1 (A4SM33; by sequence model)
- Albidiferax ferrireducens (strain ATCC BAA-621 / DSM 15236 / T118) (Rhodoferax ferrireducens): fbp2, Fructose-1,6-bisphosphatase class 1 2 (Q21UY4; by sequence model); fbp1, Fructose-1,6-bisphosphatase class 1 1 (Q21YM7; by sequence model)
- Aliarcobacter butzleri (strain RM4018) (Arcobacter butzleri): fbp, Fructose-1,6-bisphosphatase class 1 (A8EU55; by sequence model)
- Aliivibrio fischeri (strain ATCC 700601 / ES114) (Vibrio fischeri): fbp, Fructose-1,6-bisphosphatase class 1 (Q5E887; by sequence model)
- Aliivibrio fischeri (strain MJ11) (Vibrio fischeri): fbp, Fructose-1,6-bisphosphatase class 1 (B5FGE3; by sequence model)
- Aliivibrio salmonicida (strain LFI1238) (Vibrio salmonicida (strain LFI1238)): fbp, Fructose-1,6-bisphosphatase class 1 (B6EPV3; by sequence model)
- Alkalilimnicola ehrlichii (strain ATCC BAA-1101 / DSM 17681 / MLHE-1): fbp, Fructose-1,6-bisphosphatase class 1 (Q0A5B1; by sequence model)
- Alkaliphilus metalliredigens (strain QYMF): fbp, Fructose-1,6-bisphosphatase class 3 (A6TLX6; by sequence model)
- Alteromonas mediterranea (strain DSM 17117 / CIP 110805 / LMG 28347 / Deep ecotype): fbp, Fructose-1,6-bisphosphatase class 1 (B4S2E8; by sequence model)
- Amoebophilus asiaticus (strain 5a2): fbp, Fructose-1,6-bisphosphatase class 1 (B3ERE1; by sequence model)
- Aquifex aeolicus (strain VF5): suhB, Fructose-1,6-bisphosphatase/inositol-1-monophosphatase (O67791; by similarity)
- Aromatoleum aromaticum (strain DSM 19018 / LMG 30748 / EbN1) (Azoarcus sp. (strain EbN1)): fbp, Fructose-1,6-bisphosphatase class 1 (Q5P7F8; by sequence model)
- Azoarcus olearius: fbp, Fructose-1,6-bisphosphatase class 1 (A1K430; by sequence model)
- Azorhizobium caulinodans (strain ATCC 43989 / DSM 5975 / JCM 20966 / LMG 6465 / NBRC 14845 / NCIMB 13405 / ORS 571): fbp, Fructose-1,6-bisphosphatase class 1 (A8I541; by sequence model)
- Azotobacter vinelandii (strain DJ / ATCC BAA-1303): fbp, Fructose-1,6-bisphosphatase class 1 (C1DHU3; by sequence model)
- Bacillus velezensis (strain DSM 23117 / BGSC 10A6 / LMG 26770 / FZB42) (Bacillus amyloliquefaciens subsp. plantarum): fbp, Fructose-1,6-bisphosphatase class 3 (A7ZAK3; by sequence model)
- Bacteroides fragilis (strain ATCC 25285 / DSM 2151 / CCUG 4856 / JCM 11019 / LMG 10263 / NCTC 9343 / Onslow / VPI 2553 / EN-2): fbp, Fructose-1,6-bisphosphatase class 3 (Q5LE70; by sequence model)
- Bacteroides fragilis (strain YCH46): fbp, Fructose-1,6-bisphosphatase class 3 (Q64VB2; by sequence model)
- Bacteroides thetaiotaomicron (strain ATCC 29148 / DSM 2079 / JCM 5827 / CCUG 10774 / NCTC 10582 / VPI-5482 / E50): fbp, Fructose-1,6-bisphosphatase class 3 (Q8A8D9; by sequence model)
- Beta vulgaris (Sugar beet): Fructose-1,6-bisphosphatase, cytosolic (Q42649)
- Bordetella avium (strain 197N): fbp, Fructose-1,6-bisphosphatase class 1 (Q2KZ46; by sequence model)
- Bordetella bronchiseptica (strain ATCC BAA-588 / NCTC 13252 / RB50) (Alcaligenes bronchisepticus): fbp, Fructose-1,6-bisphosphatase class 1 (Q7WL20; by sequence model)
- Bordetella parapertussis (strain 12822 / ATCC BAA-587 / NCTC 13253): fbp, Fructose-1,6-bisphosphatase class 1 (Q7W7N2; by sequence model)
- Bordetella pertussis (strain Tohama I / ATCC BAA-589 / NCTC 13251): fbp, Fructose-1,6-bisphosphatase class 1 (Q7VZM9; by sequence model)
- Bordetella petrii (strain ATCC BAA-461 / DSM 12804 / CCUG 43448 / CIP 107267 / Se-1111R): fbp, Fructose-1,6-bisphosphatase class 1 (A9IQQ8; by sequence model)
- Bos taurus (Bovine): FBP2, Fructose-1,6-bisphosphatase isozyme 2 (Q2KJJ9); FBP1, Fructose-1,6-bisphosphatase 1 (Q3SZB7; by similarity)
- Bradyrhizobium diazoefficiens (strain JCM 10833 / BCRC 13528 / IAM 13628 / NBRC 14792 / USDA 110): fbp, Fructose-1,6-bisphosphatase class 1 (Q8GKS1; by sequence model)
- Bradyrhizobium sp. (strain BTAi1 / ATCC BAA-1182): fbp1, Fructose-1,6-bisphosphatase class 1 1 (A5E987; by sequence model); fbp2, Fructose-1,6-bisphosphatase class 1 2 (A5EQ67; by sequence model)
- Bradyrhizobium sp. (strain ORS 278): fbp, Fructose-1,6-bisphosphatase class 1 (A4YNQ7; by sequence model)
- Brassica napus (Rape): Fructose-1,6-bisphosphatase, cytosolic (P46267); FBP, Fructose-1,6-bisphosphatase, chloroplastic (Q07204)
- Brucella abortus (strain 2308): fbp, Fructose-1,6-bisphosphatase class 1 (Q2YIQ9; by sequence model)
- Brucella abortus (strain S19): fbp, Fructose-1,6-bisphosphatase class 1 (B2SAG4; by sequence model)
- Brucella abortus biovar 1 (strain 9-941): fbp, Fructose-1,6-bisphosphatase class 1 (Q578Z3; by sequence model)
- Brucella anthropi (strain ATCC 49188 / DSM 6882 / CCUG 24695 / JCM 21032 / LMG 3331 / NBRC 15819 / NCTC 12168 / Alc 37) (Ochrobactrum anthropi): fbp, Fructose-1,6-bisphosphatase class 1 (A6X307; by sequence model)
- Brucella canis (strain ATCC 23365 / NCTC 10854 / RM-666): fbp, Fructose-1,6-bisphosphatase class 1 (A9MCF4; by sequence model)
- Brucella melitensis biotype 1 (strain ATCC 23456 / CCUG 17765 / NCTC 10094 / 16M): fbp, Fructose-1,6-bisphosphatase class 1 (Q8YCV6; by sequence model)
- Brucella melitensis biotype 2 (strain ATCC 23457): fbp, Fructose-1,6-bisphosphatase class 1 (C0RM19; by sequence model)
- Brucella ovis (strain ATCC 25840 / 63/290 / NCTC 10512): fbp, Fructose-1,6-bisphosphatase class 1 (A5VVE8; by sequence model)
- Brucella suis (strain ATCC 23445 / NCTC 10510): fbp, Fructose-1,6-bisphosphatase class 1 (A9WZF8; by sequence model)
- Brucella suis biovar 1 (strain 1330): fbp, Fructose-1,6-bisphosphatase class 1 (Q8FVG9; by sequence model)
- Burkholderia ambifaria (strain ATCC BAA-244 / DSM 16087 / CCUG 44356 / LMG 19182 / AMMD) (Burkholderia cepacia (strain AMMD)): fbp, Fructose-1,6-bisphosphatase class 1 (Q0BHD7; by sequence model)
- Burkholderia ambifaria (strain MC40-6): fbp, Fructose-1,6-bisphosphatase class 1 (B1YUZ7; by sequence model)
- Burkholderia cenocepacia (strain ATCC BAA-245 / DSM 16553 / LMG 16656 / NCTC 13227 / J2315 / CF5610) (Burkholderia cepacia (strain J2315)): fbp, Fructose-1,6-bisphosphatase class 1 (B4EB94; by sequence model)
- Burkholderia cenocepacia (strain HI2424): fbp, Fructose-1,6-bisphosphatase class 1 (A0K5J0; by sequence model)
- Burkholderia lata (strain ATCC 17760 / DSM 23089 / LMG 22485 / NCIMB 9086 / R18194 / 383): fbp, Fructose-1,6-bisphosphatase class 1 (Q39IJ4; by sequence model)
- Burkholderia mallei (strain ATCC 23344): fbp, Fructose-1,6-bisphosphatase class 1 (Q62LZ0; by sequence model)
- Burkholderia mallei (strain NCTC 10229): fbp, Fructose-1,6-bisphosphatase class 1 (A2S4W0; by sequence model)
- Burkholderia mallei (strain NCTC 10247): fbp, Fructose-1,6-bisphosphatase class 1 (A3MHJ7; by sequence model)
- Burkholderia mallei (strain SAVP1): fbp, Fructose-1,6-bisphosphatase class 1 (A1V6R5; by sequence model)
- Burkholderia multivorans (strain ATCC 17616 / 249): fbp, Fructose-1,6-bisphosphatase class 1 (A9AEN5; by sequence model)
- Burkholderia orbicola (strain AU 1054): fbp, Fructose-1,6-bisphosphatase class 1 (Q1BY59; by sequence model)
- Burkholderia orbicola (strain MC0-3): fbp, Fructose-1,6-bisphosphatase class 1 (B1JXN8; by sequence model)
- Burkholderia pseudomallei (strain 1106a): fbp, Fructose-1,6-bisphosphatase class 1 (A3NY10; by sequence model)
- Burkholderia pseudomallei (strain 1710b): fbp, Fructose-1,6-bisphosphatase class 1 (Q3JPU4; by sequence model)
- Burkholderia pseudomallei (strain 668): fbp, Fructose-1,6-bisphosphatase class 1 (A3NC72; by sequence model)
- Burkholderia pseudomallei (strain K96243): fbp, Fructose-1,6-bisphosphatase class 1 (Q63RX4; by sequence model)
- Burkholderia thailandensis (strain ATCC 700388 / DSM 13276 / CCUG 48851 / CIP 106301 / E264): fbp, Fructose-1,6-bisphosphatase class 1 (Q2SY57; by sequence model)
- Burkholderia vietnamiensis (strain G4 / LMG 22486) (Burkholderia cepacia (strain R1808)): fbp, Fructose-1,6-bisphosphatase class 1 (A4JCE2; by sequence model)
- Campylobacter concisus (strain 13826): fbp, Fructose-1,6-bisphosphatase class 1 (A7ZCB2; by sequence model)
- Campylobacter curvus (strain 525.92): fbp, Fructose-1,6-bisphosphatase class 1 (A7GXH6; by sequence model)
- Campylobacter fetus subsp. fetus (strain 82-40): fbp, Fructose-1,6-bisphosphatase class 1 (A0RP36; by sequence model)
- Campylobacter hominis (strain ATCC BAA-381 / DSM 21671 / CCUG 45161 / LMG 19568 / NCTC 13146 / CH001A): fbp, Fructose-1,6-bisphosphatase class 1 (A7I1B8; by sequence model)
- Campylobacter jejuni (strain RM1221): fbp, Fructose-1,6-bisphosphatase class 1 (Q5HUV6; by sequence model)
- Campylobacter jejuni subsp. doylei (strain ATCC BAA-1458 / RM4099 / 269.97): fbp, Fructose-1,6-bisphosphatase class 1 (A7H3L9; by sequence model)
- Campylobacter jejuni subsp. jejuni serotype O:2 (strain ATCC 700819 / NCTC 11168): fbp, Fructose-1,6-bisphosphatase class 1 (Q0PA50; by sequence model)
- Campylobacter jejuni subsp. jejuni serotype O:23/36 (strain 81-176): fbp, Fructose-1,6-bisphosphatase class 1 (A1VZI4; by sequence model)
- Campylobacter jejuni subsp. jejuni serotype O:6 (strain 81116 / NCTC 11828): fbp, Fructose-1,6-bisphosphatase class 1 (A8FLP9; by sequence model)
- Caulobacter sp. (strain K31): fbp, Fructose-1,6-bisphosphatase class 1 (B0T0R1; by sequence model)
- Caulobacter vibrioides (strain ATCC 19089 / CIP 103742 / CB 15) (Caulobacter crescentus): fbp, Fructose-1,6-bisphosphatase class 1 (Q9A8G9; by sequence model)
- Cellvibrio japonicus (strain Ueda107) (Pseudomonas fluorescens subsp. cellulosa): fbp, Fructose-1,6-bisphosphatase class 1 (B3PGC8; by sequence model)
- Cereibacter sphaeroides (Rhodobacter sphaeroides): fbp2, Fructose-1,6-bisphosphatase class 1 2 (P22780; by sequence model); fbp1, Fructose-1,6-bisphosphatase class 1 1 (P27994; by sequence model)
- Cereibacter sphaeroides (strain ATCC 17023 / DSM 158 / JCM 6121 / CCUG 31486 / LMG 2827 / NBRC 12203 / NCIMB 8253 / ATH 2.4.1.) (Rhodobacter sphaeroides): fbp2, Fructose-1,6-bisphosphatase class 1 2 (Q3IX60; by sequence model); fbp1, Fructose-1,6-bisphosphatase class 1 1 (Q3IYB9; by sequence model)
- Cereibacter sphaeroides (strain ATCC 17025 / ATH 2.4.3) (Rhodobacter sphaeroides): fbp1, Fructose-1,6-bisphosphatase class 1 1 (A4WW38; by sequence model); fbp2, Fructose-1,6-bisphosphatase class 1 2 (A4WZQ4; by sequence model)
- Cereibacter sphaeroides (strain ATCC 17029 / ATH 2.4.9) (Rhodobacter sphaeroides): fbp1, Fructose-1,6-bisphosphatase class 1 1 (A3PNY0; by sequence model); fbp2, Fructose-1,6-bisphosphatase class 1 2 (A3PRW1; by sequence model)
- Chlorobaculum parvum (strain DSM 263 / NCIMB 8327) (Chlorobium vibrioforme subsp. thiosulfatophilum): fbp, Fructose-1,6-bisphosphatase class 1 (B3QQ73; by sequence model)
- Chlorobaculum tepidum (strain ATCC 49652 / DSM 12025 / NBRC 103806 / TLS) (Chlorobium tepidum): fbp, Fructose-1,6-bisphosphatase class 1 (Q8KFG8; by sequence model)
- Chlorobium chlorochromatii (strain CaD3): fbp, Fructose-1,6-bisphosphatase class 1 (Q3AT00; by sequence model)
- Chlorobium limicola (strain DSM 245 / NBRC 103803 / 6330): fbp, Fructose-1,6-bisphosphatase class 1 (B3EGL2; by sequence model)
- Chlorobium luteolum (strain DSM 273 / BCRC 81028 / 2530) (Pelodictyon luteolum): fbp, Fructose-1,6-bisphosphatase class 1 (Q3B5N2; by sequence model)
- Chlorobium phaeobacteroides (strain BS1): fbp, Fructose-1,6-bisphosphatase class 1 (B3ELC6; by sequence model)
- Chlorobium phaeobacteroides (strain DSM 266 / SMG 266 / 2430): fbp, Fructose-1,6-bisphosphatase class 1 (A1BEB4; by sequence model)
- Chlorobium phaeovibrioides (strain DSM 265 / 1930) (Prosthecochloris vibrioformis (strain DSM 265)): fbp, Fructose-1,6-bisphosphatase class 1 (A4SDH2; by sequence model)
- Chloroherpeton thalassium (strain ATCC 35110 / GB-78): fbp, Fructose-1,6-bisphosphatase class 1 (B3QWF5; by sequence model)
- Christiangramia forsetii (strain DSM 17595 / CGMCC 1.15422 / KT0803) (Gramella forsetii): fbp1, Fructose-1,6-bisphosphatase class 1 1 (A0M0J2; by sequence model); fbp2, Fructose-1,6-bisphosphatase class 1 2 (A0M764; by sequence model)
- Chromobacterium violaceum (strain ATCC 12472 / DSM 30191 / JCM 1249 / CCUG 213 / NBRC 12614 / NCIMB 9131 / NCTC 9757 / MK): fbp, Fructose-1,6-bisphosphatase class 1 (Q7NVB6; by sequence model)
- Citrifermentans bemidjiense (strain ATCC BAA-1014 / DSM 16622 / JCM 12645 / Bem) (Geobacter bemidjiensis): fbp, Fructose-1,6-bisphosphatase class 1 (B5EFV5; by sequence model)
- Citrobacter koseri (strain ATCC BAA-895 / CDC 4225-83 / SGSC4696): fbp, Fructose-1,6-bisphosphatase class 1 (A8AMG4; by sequence model)
- Clostridioides difficile (strain 630) (Peptoclostridium difficile): fbp, Fructose-1,6-bisphosphatase class 3 (Q18B55; by sequence model)
- Clostridium acetobutylicum (strain ATCC 824 / DSM 792 / JCM 1419 / IAM 19013 / LMG 5710 / NBRC 13948 / NRRL B-527 / VKM B-1787 / 2291 / W): fbp, Fructose-1,6-bisphosphatase class 3 (Q97IR8; by sequence model)
- Clostridium beijerinckii (strain ATCC 51743 / NCIMB 8052) (Clostridium acetobutylicum): fbp1, Fructose-1,6-bisphosphatase class 3 1 (A6LW95; by sequence model); fbp2, Fructose-1,6-bisphosphatase class 3 2 (A6M220; by sequence model)
- Clostridium botulinum (strain 657 / Type Ba4): fbp, Fructose-1,6-bisphosphatase class 3 (C3L0R6; by sequence model)
- Clostridium botulinum (strain ATCC 19397 / Type A): fbp, Fructose-1,6-bisphosphatase class 3 (A7FRC9; by sequence model)
- Clostridium botulinum (strain Alaska E43 / Type E3): fbp, Fructose-1,6-bisphosphatase class 3 (B2V5F2; by sequence model)
- Clostridium botulinum (strain Eklund 17B / Type B): fbp, Fructose-1,6-bisphosphatase class 3 (B2TNB5; by sequence model)
- Clostridium botulinum (strain Hall / ATCC 3502 / NCTC 13319 / Type A): fbp, Fructose-1,6-bisphosphatase class 3 (A5HZ60; by sequence model)
- Clostridium botulinum (strain Kyoto / Type A2): fbp, Fructose-1,6-bisphosphatase class 3 (C1FSJ4; by sequence model)
- Clostridium botulinum (strain Langeland / NCTC 10281 / Type F): fbp, Fructose-1,6-bisphosphatase class 3 (A7GAS1; by sequence model)
- Clostridium botulinum (strain Loch Maree / Type A3): fbp, Fructose-1,6-bisphosphatase class 3 (B1KVJ4; by sequence model)
- Clostridium botulinum (strain Okra / Type B1): fbp, Fructose-1,6-bisphosphatase class 3 (B1IF28; by sequence model)
- Clostridium novyi (strain NT): fbp, Fructose-1,6-bisphosphatase class 3 (A0PYZ1; by sequence model)
- Clostridium tetani (strain Massachusetts / E88): fbp, Fructose-1,6-bisphosphatase class 3 (Q897W7; by sequence model)
- Colwellia psychrerythraea (strain 34H / ATCC BAA-681) (Vibrio psychroerythus): fbp, Fructose-1,6-bisphosphatase class 1 (Q47VB1; by sequence model)
- Crocosphaera subtropica (strain ATCC 51142 / BH68) (Cyanothece sp. (strain ATCC 51142)): cce_3974, D-fructose 1,6-bisphosphatase class 2/sedoheptulose 1,7-bisphosphatase (B1WQ07); fbp, Fructose-1,6-bisphosphatase class 1 (B1WX40; by sequence model)
- Cronobacter sakazakii (strain ATCC BAA-894) (Enterobacter sakazakii): fbp, Fructose-1,6-bisphosphatase class 1 (A7MM48; by sequence model)
- Cupriavidus metallidurans (strain ATCC 43123 / DSM 2839 / NBRC 102507 / CH34) (Ralstonia metallidurans): fbp2, Fructose-1,6-bisphosphatase class 1 2 (Q1LN82; by sequence model); fbp1, Fructose-1,6-bisphosphatase class 1 1 (Q1LQ15; by sequence model)
- Cupriavidus necator (strain ATCC 17699 / DSM 428 / KCTC 22496 / NCIMB 10442 / H16 / Stanier 337) (Ralstonia eutropha): fbp2, Fructose-1,6-bisphosphatase class 1 2 (P19911; by sequence model); fbp3, Fructose-1,6-bisphosphatase class 1 3 (P19912; by sequence model); fbp1, Fructose-1,6-bisphosphatase class 1 1 (Q0KCY0; by sequence model)
- Cupriavidus pinatubonensis (strain JMP 134 / LMG 1197) (Cupriavidus necator (strain JMP 134)): fbp, Fructose-1,6-bisphosphatase class 1 (Q46YH7; by sequence model)
- Cupriavidus taiwanensis (strain DSM 17343 / BCRC 17206 / CCUG 44338 / CIP 107171 / LMG 19424 / R1) (Ralstonia taiwanensis (strain LMG 19424)): fbp1, Fructose-1,6-bisphosphatase class 1 1 (B3R3R6; by sequence model); fbp2, Fructose-1,6-bisphosphatase class 1 2 (B3RBL3; by sequence model)
- Cytophaga hutchinsonii (strain ATCC 33406 / DSM 1761 / CIP 103989 / NBRC 15051 / NCIMB 9469 / D465): fbp, Fructose-1,6-bisphosphatase class 1 (Q11R22; by sequence model)
- Dechloromonas aromatica (strain RCB): fbp2, Fructose-1,6-bisphosphatase class 1 2 (Q479X4; by sequence model); fbp1, Fructose-1,6-bisphosphatase class 1 1 (Q47A13; by sequence model)
- Delftia acidovorans (strain DSM 14801 / SPH-1): fbp, Fructose-1,6-bisphosphatase class 1 (A9BW85; by sequence model)
- Desulfotalea psychrophila (strain LSv54 / DSM 12343): fbp, Fructose-1,6-bisphosphatase class 3 (Q6AMN0; by sequence model)
- Dichelobacter nodosus (strain VCS1703A): fbp, Fructose-1,6-bisphosphatase class 1 (A5EVS5; by sequence model)
- Dictyostelium discoideum (Social amoeba): fbp, Fructose-1,6-bisphosphatase (Q6RYT0)
- Ectopseudomonas mendocina (strain ymp) (Pseudomonas mendocina): fbp, Fructose-1,6-bisphosphatase class 1 (A4XPL2; by sequence model)
- Enterobacter sp. (strain 638): fbp, Fructose-1,6-bisphosphatase class 1 (A4W5X6; by sequence model)
- Enterococcus faecalis (strain ATCC 700802 / V583): fbp, Fructose-1,6-bisphosphatase class 3 (Q834X4; by sequence model)
- Erwinia tasmaniensis (strain DSM 17950 / CFBP 7177 / CIP 109463 / NCPPB 4357 / Et1/99): fbp, Fructose-1,6-bisphosphatase class 1 (B2VCY1; by sequence model)
- Escherichia coli (strain ATCC 8739 / DSM 1576 / NBRC 3972 / NCIMB 8545 / WDCM 00012 / Crooks): fbp, Fructose-1,6-bisphosphatase class 1 (B1ISX3; by sequence model)
- Escherichia coli (strain K12 / DH10B): fbp, Fructose-1,6-bisphosphatase class 1 (B1XEL4; by sequence model)
- Escherichia coli (strain SMS-3-5 / SECEC): fbp, Fructose-1,6-bisphosphatase class 1 (B1LRB5; by sequence model)
- Escherichia coli (strain UTI89 / UPEC): fbp, Fructose-1,6-bisphosphatase class 1 (Q1R324; by sequence model)
- Escherichia coli O139:H28 (strain E24377A / ETEC): fbp, Fructose-1,6-bisphosphatase class 1 (A7ZVB0; by sequence model)
- Escherichia coli O157:H7: fbp, Fructose-1,6-bisphosphatase class 1 (Q8XCF0; by sequence model)
- Escherichia coli O157:H7 (strain EC4115 / EHEC): fbp, Fructose-1,6-bisphosphatase class 1 (B5Z3I7; by sequence model)
- Escherichia coli O1:K1 / APEC: fbp, Fructose-1,6-bisphosphatase class 1 (A1AJD7; by sequence model)
- Escherichia coli O6:H1 (strain CFT073 / ATCC 700928 / UPEC): fbp, Fructose-1,6-bisphosphatase class 1 (P0A994; by sequence model); glpX, Fructose-1,6-bisphosphatase class 2 (P0A9D0)
- Escherichia coli O6:K15:H31 (strain 536 / UPEC): fbp, Fructose-1,6-bisphosphatase class 1 (Q0T9F7; by sequence model)
- Escherichia coli O9:H4 (strain HS): fbp, Fructose-1,6-bisphosphatase class 1 (A8A7Y7; by sequence model)
- Finegoldia magna (strain ATCC 29328 / DSM 20472 / WAL 2508) (Peptostreptococcus magnus): fbp, Fructose-1,6-bisphosphatase class 3 (B0S0K3; by sequence model)
- Flavobacterium johnsoniae (strain ATCC 17061 / DSM 2064 / JCM 8514 / BCRC 14874 / CCUG 350202 / NBRC 14942 / NCIMB 11054 / UW101) (Cytophaga johnsonae): fbp, Fructose-1,6-bisphosphatase class 1 (A5FMJ5; by sequence model)
- Flavobacterium psychrophilum (strain ATCC 49511 / DSM 21280 / CIP 103535 / JIP02/86): fbp, Fructose-1,6-bisphosphatase class 1 (A6GWD9; by sequence model)
- Fusobacterium nucleatum subsp. nucleatum (strain ATCC 25586 / DSM 15643 / BCRC 10681 / CIP 101130 / JCM 8532 / KCTC 2640 / LMG 13131 / VPI 4355): fbp, Fructose-1,6-bisphosphatase class 3 (Q8RFB5; by sequence model)
- Geobacter metallireducens (strain ATCC 53774 / DSM 7210 / GS-15): fbp, Fructose-1,6-bisphosphatase class 1 (Q39UC4; by sequence model)
- Geobacter sulfurreducens (strain ATCC 51573 / DSM 12127 / PCA): fbp, Fructose-1,6-bisphosphatase class 1 (Q74CM2; by sequence model)
- Geotalea uraniireducens (strain Rf4) (Geobacter uraniireducens): fbp, Fructose-1,6-bisphosphatase class 1 (A5G439; by sequence model)
- Gloeobacter violaceus (strain ATCC 29082 / PCC 7421): glr3342, D-fructose 1,6-bisphosphatase class 2/sedoheptulose 1,7-bisphosphatase (Q7NG31); fbp, Fructose-1,6-bisphosphatase class 1 (Q7NGN9; by sequence model)
- Glycine max (Soybean) (Glycine hispida): FBP, Fructose-1,6-bisphosphatase, chloroplastic (Q42796)
- Haemophilus ducreyi (strain 35000HP / ATCC 700724): fbp, Fructose-1,6-bisphosphatase class 1 (Q7VN74; by sequence model)
- Haemophilus influenzae (strain 86-028NP): fbp, Fructose-1,6-bisphosphatase class 1 (Q4QL80; by sequence model)
- Haemophilus influenzae (strain ATCC 51907 / DSM 11121 / KW20 / Rd): glpX, Fructose-1,6-bisphosphatase class 2 (P44811); fbp, Fructose-1,6-bisphosphatase class 1 (P45292; by sequence model)
- Haemophilus influenzae (strain PittEE): fbp, Fructose-1,6-bisphosphatase class 1 (A5UCP1; by sequence model)
- Hahella chejuensis (strain KCTC 2396): fbp, Fructose-1,6-bisphosphatase class 1 (Q2S8D3; by sequence model)
- Haloarcula marismortui (strain ATCC 43049 / DSM 3752 / JCM 8966 / VKM B-1809) (Halobacterium marismortui): fbp2, Fructose-1,6-bisphosphatase class 1 2 (Q5V311; by sequence model); fbp1, Fructose-1,6-bisphosphatase class 1 1 (Q5V3Z1; by sequence model)
- Halobacterium salinarum (strain ATCC 29341 / DSM 671 / R1): fbp, Fructose-1,6-bisphosphatase class 1 (B0R3Y1; by sequence model)
- Halobacterium salinarum (strain ATCC 700922 / JCM 11081 / NRC-1) (Halobacterium halobium): fbp, Fructose-1,6-bisphosphatase class 1 (Q9HRI1; by sequence model)
- Haloquadratum walsbyi (strain DSM 16790 / HBSQ001): fbp, Fructose-1,6-bisphosphatase class 1 (Q18J03; by sequence model)
- Halorhodospira halophila (strain DSM 244 / SL1) (Ectothiorhodospira halophila (strain DSM 244 / SL1)): fbp, Fructose-1,6-bisphosphatase class 1 (A1WZH0; by sequence model)
- Helicobacter acinonychis (strain Sheeba): fbp, Fructose-1,6-bisphosphatase class 1 (Q17V54; by sequence model)
- Helicobacter hepaticus (strain ATCC 51449 / 3B1): fbp, Fructose-1,6-bisphosphatase class 1 (Q7VGH7; by sequence model)
- Helicobacter pylori (strain ATCC 700392 / 26695) (Campylobacter pylori): fbp, Fructose-1,6-bisphosphatase class 1 (O25936; by sequence model)
- Helicobacter pylori (strain DSM 105292 / G27): fbp, Fructose-1,6-bisphosphatase class 1 (B5Z9G5; by sequence model)
- Helicobacter pylori (strain HPAG1): fbp, Fructose-1,6-bisphosphatase class 1 (Q1CR72; by sequence model)
- Helicobacter pylori (strain J99 / ATCC 700824) (Campylobacter pylori J99): fbp, Fructose-1,6-bisphosphatase class 1 (Q9ZJ74; by sequence model)
- Helicobacter pylori (strain Shi470): fbp, Fructose-1,6-bisphosphatase class 1 (B2UVU9; by sequence model)
- Herbaspirillum seropedicae: fbp, Fructose-1,6-bisphosphatase class 1 (A2RQ29; by sequence model)
- Herminiimonas arsenicoxydans: fbp, Fructose-1,6-bisphosphatase class 1 (A4G2P0; by sequence model)
- Histophilus somni (strain 129Pt) (Haemophilus somnus): fbp, Fructose-1,6-bisphosphatase class 1 (Q0I4Y5; by sequence model)
- Histophilus somni (strain 2336) (Haemophilus somnus): fbp, Fructose-1,6-bisphosphatase class 1 (B0USR6; by sequence model)
- Hydrogenophilus thermoluteolus (Pseudomonas hydrogenothermophila): fbp, Fructose-1,6-bisphosphatase class 1 (Q9LBE7; by sequence model)
- Hydrogenovibrio crunogenus (strain DSM 25203 / XCL-2) (Thiomicrospira crunogena): fbp, Fructose-1,6-bisphosphatase class 1 (Q31FI6; by sequence model)
- Idiomarina loihiensis (strain ATCC BAA-735 / DSM 15497 / L2-TR): fbp, Fructose-1,6-bisphosphatase class 1 (Q5QVR9; by sequence model)
- Janthinobacterium sp. (strain Marseille) (Minibacterium massiliensis): fbp, Fructose-1,6-bisphosphatase class 1 (A6SVE7; by sequence model)
- Klebsiella pneumoniae subsp. pneumoniae (strain ATCC 700721 / MGH 78578): fbp, Fructose-1,6-bisphosphatase class 1 (A6THE3; by sequence model)
- Klebsiella variicola (strain 342) (Klebsiella pneumoniae): fbp, Fructose-1,6-bisphosphatase class 1 (B5Y2X3; by sequence model)
- Kluyveromyces lactis (strain ATCC 8585 / CBS 2359 / DSM 70799 / NBRC 1267 / NRRL Y-1140 / WM37) (Yeast) (Candida sphaerica): FBP1, Fructose-1,6-bisphosphatase (Q05079)
- Lacticaseibacillus casei (strain BL23) (Lactobacillus casei): fbp, Fructose-1,6-bisphosphatase class 3 (B3W9A8; by sequence model)
- Lacticaseibacillus paracasei (strain ATCC 334 / BCRC 17002 / CCUG 31169 / CIP 107868 / KCTC 3260 / NRRL B-441) (Lactobacillus paracasei): fbp, Fructose-1,6-bisphosphatase class 3 (Q036S2; by sequence model)
- Lactococcus lactis subsp. cremoris (strain MG1363): fbp, Fructose-1,6-bisphosphatase class 3 (A2RHX9; by sequence model)
- Lactococcus lactis subsp. lactis (strain IL1403) (Streptococcus lactis): fbp, Fructose-1,6-bisphosphatase class 3 (Q9CIU9; by sequence model)
- Latilactobacillus sakei subsp. sakei (strain 23K) (Lactobacillus sakei subsp. sakei): fbp, Fructose-1,6-bisphosphatase class 3 (Q38UP9; by sequence model)
- Lawsonia intracellularis (strain PHE/MN1-00): fbp, Fructose-1,6-bisphosphatase class 1 (Q1MRF1; by sequence model)
- Leptospira biflexa serovar Patoc (strain Patoc 1 / ATCC 23582 / Paris): fbp, Fructose-1,6-bisphosphatase class 1 (B0SQL1; by sequence model)
- Leptospira biflexa serovar Patoc (strain Patoc 1 / Ames): fbp, Fructose-1,6-bisphosphatase class 1 (B0SHG0; by sequence model)
- Leptospira borgpetersenii serovar Hardjo-bovis (strain JB197): fbp, Fructose-1,6-bisphosphatase class 1 (Q04T19; by sequence model)
- Leptospira borgpetersenii serovar Hardjo-bovis (strain L550): fbp, Fructose-1,6-bisphosphatase class 1 (Q051E1; by sequence model)
- Leptospira interrogans serogroup Icterohaemorrhagiae serovar Lai (strain 56601): fbp, Fructose-1,6-bisphosphatase class 1 (Q8F421; by sequence model)
- Leptospira interrogans serogroup Icterohaemorrhagiae serovar copenhageni (strain Fiocruz L1-130): fbp, Fructose-1,6-bisphosphatase class 1 (Q72RN8; by sequence model)
- Leptothrix cholodnii (strain ATCC 51168 / LMG 8142 / SP-6) (Leptothrix discophora (strain SP-6)): fbp1, Fructose-1,6-bisphosphatase class 1 1 (B1XZ11; by sequence model); fbp2, Fructose-1,6-bisphosphatase class 1 2 (B1Y5W3; by sequence model)
- Ligilactobacillus salivarius (strain UCC118) (Lactobacillus salivarius): fbp, Fructose-1,6-bisphosphatase class 3 (Q1WQZ0; by sequence model)
- Listeria innocua serovar 6a (strain ATCC BAA-680 / CLIP 11262): fbp, Fructose-1,6-bisphosphatase class 3 (Q92DI8; by sequence model)
- Listeria monocytogenes serotype 4b (strain CLIP80459): fbp, Fructose-1,6-bisphosphatase class 3 (C1L199; by sequence model)
- Listeria monocytogenes serotype 4b (strain F2365): fbp, Fructose-1,6-bisphosphatase class 3 (Q721Y7; by sequence model)
- Listeria monocytogenes serovar 1/2a (strain ATCC BAA-679 / EGD-e): fbp, Fructose-1,6-bisphosphatase class 3 (Q8Y8R5; by sequence model)
- Listeria welshimeri serovar 6b (strain ATCC 35897 / DSM 20650 / CCUG 15529 / CIP 8149 / NCTC 11857 / SLCC 5334 / V8): fbp, Fructose-1,6-bisphosphatase class 3 (A0AGV7; by sequence model)
- Mannheimia succiniciproducens (strain KCTC 0769BP / MBEL55E): fbp, Fructose-1,6-bisphosphatase class 1 (Q65S38; by sequence model)
